Curated chemical-gene interactions, Comparative Toxicogenomics Database
Organism: Homo sapiens

The compound results in increased expression of mRNA:
- CYP17A1, CYP19A1, GNRH1, GNRHR, HLA-G, HSD3B2, PGR (PMID 24938463)
- CD36, FASN, NR1I2, PPARG, SCD (PMID 29554630)
- PTGES, PTGS2, RELA (PMID 32061760)
- CYP3A4 (PMID 19249324)
- TFF1 (PMID 20097460)

The compound binds to protein:
- BRCA1, ERBB2, ESR1, FGFR2, NQO1, PPARD, RORA, RORC, SHBG, SRC (PMID 32278787)
- NR1I2 (PMID 29554630)

The compound results in decreased expression of mRNA:
- CYP11A1, CYP11B1, CYP11B2, CYP17A1, CYP21A2, HSD3B2, STAR (PMID 34896276)
- CPT1A (PMID 29554630)
- ESR1 (PMID 20097460)
- HSD17B1 (PMID 24938463)
- NFE2L2 (PMID 32061760)

The compound results in increased expression of protein:
- IL6, PTGES, PTGS2, RELA, TNF (PMID 32061760)
- HSPA5 (PMID 16271832)
- NR1I2 (PMID 29554630)

The compound results in decreased expression of protein:
- HSPA1A, HSPA8, HSPB2 (PMID 16271832)
- NFE2L2 (PMID 32061760)
- STAR (PMID 34896276)

The compound analog results in increased phosphorylation of protein:
- MAPK1, MAPK3 (PMID 19442700)

The compound results in decreased activity of protein:
- CAT (PMID 19833193)

The compound results in increased secretion of protein:
- CGA (PMID 24938463)

The compound results in increased activity of protein:
- NR1I2 (PMID 19249324)

The compound results in increased expression of:
- PGR (PMID 24938463)

Interactions in context:
- the compound inhibits the reaction [Aldosterone results in increased expression of ALPL mRNA] (PMID 29149346)
- Quercetin inhibits the reaction [the compound results in decreased activity of CAT protein] (PMID 19833193)
- Rutin inhibits the reaction [the compound results in decreased activity of CAT protein] (PMID 19833193)
- CES2 protein results in increased metabolism of the compound (PMID 19249324)
- Fulvestrant inhibits the reaction [the compound results in increased secretion of CGA protein] (PMID 24938463)
- the compound inhibits the reaction [8-Bromo Cyclic Adenosine Monophosphate results in increased expression of CYP11A1 mRNA] (PMID 34896276)
- the compound inhibits the reaction [8-Bromo Cyclic Adenosine Monophosphate results in increased expression of CYP11B1 mRNA] (PMID 34896276)
- the compound inhibits the reaction [8-Bromo Cyclic Adenosine Monophosphate results in increased expression of CYP17A1 mRNA] (PMID 34896276)
- the compound inhibits the reaction [8-Bromo Cyclic Adenosine Monophosphate results in increased expression of CYP21A2 mRNA] (PMID 34896276)
- the compound binds to and results in increased activity of ESR1 protein (PMID 33049310)
- the compound binds to and results in increased activity of ESR2 protein (PMID 33049310)
- Fulvestrant inhibits the reaction [the compound results in increased expression of HLA-G mRNA] (PMID 24938463)
- the compound inhibits the reaction [8-Bromo Cyclic Adenosine Monophosphate results in increased expression of HSD3B2 mRNA] (PMID 34896276)
- the compound inhibits the reaction [pregna-4,17-diene-3,16-dione results in decreased activity of NR1H4 protein] (PMID 25257666)
- the compound binds to and results in increased activity of NR1I2 protein (PMID 33049310)
- the compound inhibits the reaction [Hydrocortisone results in increased activity of NR3C1 protein] (PMID 26647222)
- the compound inhibits the reaction [Aldosterone affects the localization of NR3C2 protein] (PMID 29149346)
- the compound inhibits the reaction [Aldosterone results in increased activity of NR3C2 protein] (PMID 29149346)
- Fulvestrant inhibits the reaction [the compound results in increased expression of PGR mRNA] (PMID 24938463)
- the compound binds to and results in increased activity of PPARG protein (PMID 33049310)
- the compound inhibits the reaction [8-Bromo Cyclic Adenosine Monophosphate results in increased expression of STAR mRNA] (PMID 34896276)
- the compound inhibits the reaction [8-Bromo Cyclic Adenosine Monophosphate results in increased expression of STAR protein] (PMID 34896276)

Effects on cell and tissue processes:
- the compound results in increased apoptotic process, in Human Umbilical Vein Endothelial Cells (PMID 31734314)
- the compound affects cAMP metabolic process, in Adrenal Cortex, Cell Line, Tumor, Intracellular Space (PMID 34896276)
- [the compound affects cAMP metabolic process] which results in decreased abundance of Cyclic AMP, in Adrenal Cortex, Cell Line, Tumor, Intracellular Space (PMID 34896276)
- the compound results in increased cell population proliferation, in Placenta, Cell Line (PMID 24938463)
- the compound results in decreased cellular metabolic process, in Neurons, Cell Line, Tumor (PMID 32061760)
- the compound results in decreased cellular metabolic process, in Human Umbilical Vein Endothelial Cells (PMID 31734314)
- the compound results in decreased glutathione peroxidase activity, in Neurons, Cell Line, Tumor (PMID 32061760)
- the compound affects hydrogen peroxide biosynthetic process, in Neurons, Cell Line, Tumor (PMID 32061760)
- [the compound affects hydrogen peroxide biosynthetic process] which results in increased abundance of Hydrogen Peroxide, in Neurons, Cell Line, Tumor (PMID 32061760)
- the compound affects lipid catabolic process, in Neurons, Cell Line, Tumor (PMID 32061760)
- [the compound affects lipid catabolic process] which results in increased abundance of Malondialdehyde, in Neurons, Cell Line, Tumor (PMID 32061760)
- the compound inhibits the reaction [Aldosterone results in increased mineralocorticoid receptor signaling pathway], in Muscle, Smooth, Vascular, Cells, Cultured (PMID 29149346)
- the compound inhibits the reaction [Aldosterone results in increased negative regulation of cell population proliferation], in Liver, Cell Line, Tumor (PMID 29149346)
- the compound affects nitric oxide metabolic process, in Neurons, Cell Line, Tumor (PMID 32061760)
- [the compound affects nitric oxide metabolic process] which results in increased abundance of Nitric Oxide, in Neurons, Cell Line, Tumor (PMID 32061760)
- the compound affects prostaglandin metabolic process, in Neurons, Cell Line, Tumor (PMID 32061760)
- [the compound affects prostaglandin metabolic process] which results in increased abundance of Dinoprostone, in Neurons, Cell Line, Tumor (PMID 32061760)
- the compound affects reactive oxygen species metabolic process, in Neurons, Cell Line, Tumor, Intracellular Space (PMID 32061760)
- [the compound affects reactive oxygen species metabolic process] which results in increased abundance of Reactive Oxygen Species, in Neurons, Cell Line, Tumor, Intracellular Space (PMID 32061760)
- the compound affects steroid biosynthetic process, in Adrenal Cortex, Cell Line, Tumor (PMID 34896276)
- [the compound affects steroid biosynthetic process] which results in decreased abundance of Aldosterone, in Adrenal Cortex, Cell Line, Tumor (PMID 34896276)
- [the compound affects steroid biosynthetic process] which results in decreased abundance of Hydrocortisone, in Adrenal Cortex, Cell Line, Tumor (PMID 34896276)
- the compound inhibits the reaction [[8-Bromo Cyclic Adenosine Monophosphate affects steroid biosynthetic process] which results in increased abundance of Hydrocortisone], in Adrenal Cortex, Cell Line, Tumor (PMID 34896276)
- the compound results in increased triglyceride biosynthetic process, in Hep G2 Cells (PMID 29554630)
- the compound results in decreased tube formation, in Human Umbilical Vein Endothelial Cells (PMID 31734314)

Compound: bifenthrin (MeSH C099952)
